MNXR175907: RXN-11084.c

Reaction: 6-hydroxy-2-(6-oxo-1-oxaspiro[2.5]octa-4,7-dien-2-yl)-1-benzofuran-3-one (MNXM727634) + H2O2 (MNXM732620) = 2-[hydroperoxy(4-hydroxyphenyl)methyl]-6-hydroxy-1-benzofuran-3-one (MNXM9014) + H2O (WATER)
Not balanced or not checked.
Compounds:
- 6-hydroxy-2-(6-oxo-1-oxaspiro[2.5]octa-4,7-dien-2-yl)-1-benzofuran-3-one (MNXM727634; metacycM:CPD-12036), C15H10O5, charge 0, SMILES O=C1C=CC2(C=C1)OC2C1OC2=CC(O)=CC=C2C1=O
- H2O2 (MNXM732620; chebi:16240), H2O2, charge 0, SMILES [H]OO[H]
- 2-[hydroperoxy(4-hydroxyphenyl)methyl]-6-hydroxy-1-benzofuran-3-one (MNXM9014; metacycM:CPD-12032), C15H12O6, charge 0, SMILES O=C1C2=CC=C(O)C=C2OC1C(OO)C1=CC=C(O)C=C1
- H2O (WATER; mnx:WATER), H2O, charge 0, SMILES [H]O[H]
EC numbers: 1.11.2.-

The same reaction in each source database:
- ModelSEED rxn21389 (RXN-11084.c): H2O2 + 3 H+ + phenoxy radical VII = H2O + phenoxy radical VI
